UMP biosynthesis via de novo pathway in Bacillus cereus (strain AH820)

Class: Pyrimidine metabolism

Sub-pathway: (S)-dihydroorotate from bicarbonate
Step 1 of 3: Carbamoyl phosphate synthase large chain, gene carB (BCAH820_3900), UniProt B7JJX3, EC 6.3.4.16, 6.3.5.5
  hydrogencarbonate + L-glutamine + 2 ATP + H2O = carbamoyl phosphate + L-glutamate + 2 ADP + phosphate + 2 H(+) [RHEA:18633]
  hydrogencarbonate + NH4(+) + 2 ATP = carbamoyl phosphate + 2 ADP + phosphate + 2 H(+) [RHEA:18029]
  Cofactors: Mg(2+), Mn(2+)
  Function: Large subunit of the glutamine-dependent carbamoyl phosphate synthetase (CPSase). CPSase catalyzes the formation of carbamoyl phosphate from the ammonia moiety of glutamine, carbonate, and phosphate donated by ATP, constituting the first step of 2 biosynthetic pathways, one leading to arginine and/or urea and the other to pyrimidine nucleotides. The large subunit (synthetase) binds the substrates ammonia (free or transferred from glutamine from the small subunit), hydrogencarbonate and ATP and carries out an ATP-coupled ligase reaction, activating hydrogencarbonate by forming carboxy phosphate which reacts with ammonia to form carbamoyl phosphate.
  Evidence for the pathway: by sequence model
Step 2 of 3: Aspartate carbamoyltransferase catalytic subunit, gene pyrB (BCAH820_3903), UniProt B7JJX6, EC 2.1.3.2
  carbamoyl phosphate + L-aspartate = N-carbamoyl-L-aspartate + phosphate + H(+) [RHEA:20013]
  Evidence for the pathway: by sequence model
Step 3 of 3: Dihydroorotase, gene pyrC (BCAH820_3902), UniProt B7JJX5, EC 3.5.2.3
  (S)-dihydroorotate + H2O = N-carbamoyl-L-aspartate + H(+) [RHEA:24296]
  Cofactors: Zn(2+)
  Function: Catalyzes the reversible cyclization of carbamoyl aspartate to dihydroorotate.
  Evidence for the pathway: by sequence model

Sub-pathway: orotate from (S)-dihydroorotate (NAD(+) route)
Step 1 of 1: Dihydroorotate dehydrogenase B (NAD(+)), catalytic subunit, gene pyrD (BCAH820_3898), UniProt B7JJX1, EC 1.3.1.14
  (S)-dihydroorotate + NAD(+) = orotate + NADH + H(+) [RHEA:13513]
  Cofactors: FMN
  Location: Cytoplasm
Step 1 of 1: Dihydroorotate dehydrogenase B (NAD(+)), electron transfer subunit, gene pyrK (BCAH820_3899), UniProt B7JJX2
  Cofactors: [2Fe-2S] cluster, FAD
  Function: Responsible for channeling the electrons from the oxidation of dihydroorotate from the FMN redox center in the PyrD type B subunit to the ultimate electron acceptor NAD(+).
  Evidence for the pathway: by sequence model

Sub-pathway: UMP from orotate
Step 1 of 2: Orotate phosphoribosyltransferase, gene pyrE (BCAH820_3896), UniProt B7JJW9, EC 2.4.2.10
  orotidine 5'-phosphate + diphosphate = orotate + 5-phospho-alpha-D-ribose 1-diphosphate [RHEA:10380]
  Cofactors: Mg(2+)
  Evidence for the pathway: by sequence model
Step 2 of 2: Orotidine 5'-phosphate decarboxylase, gene pyrF (BCAH820_3897), UniProt B7JJX0, EC 4.1.1.23
  orotidine 5'-phosphate + H(+) = UMP + CO2 [RHEA:11596]
  Evidence for the pathway: by sequence model
